Organism: Bos taurus
Type: enzyme
EC: 3.4.21.92
General function: Posttranslational modification, protein turnover, chaperones
Specific function: Protease component of the Clp complex that cleaves peptides and various proteins in an ATP-dependent process. Has low peptidase activity in the absence of CLPX. The Clp complex can degrade CSN1S1, CSN2 and CSN3, as well as synthetic peptides (in vitro) and may be responsible for a fairly general and central housekeeping function rather than for the degradation of specific substrates (By similarity).

## Associated metabolites
Magnesium

Protein: Putative ATP-dependent Clp protease proteolytic subunit, mitochondrial (gene CLPP, UniProt Q2KHU4, BMDBP00517)